Organism: Methylobacillus flagellatus (strain ATCC 51484 / DSM 6875 / VKM B-1610 / KT)

Member: NADPH-dependent 7-cyano-7-deazaguanine reductase, gene queF (Mfla_1400), UniProt Q1H1G9, EC 1.7.1.13
  7-aminomethyl-7-carbaguanine + 2 NADP(+) = 7-cyano-7-carbaguanine + 2 NADPH + 3 H(+) [RHEA:13409]
  Location: Cytoplasm
  Evidence for the pathway: by sequence model
Member: Queuine tRNA-ribosyltransferase, gene tgt (Mfla_0514), UniProt Q1H403, EC 2.4.2.29
  7-aminomethyl-7-carbaguanine + guanosine(34) in tRNA = 7-aminomethyl-7-carbaguanosine(34) in tRNA + guanine [RHEA:24104]
  Cofactors: Zn(2+)
  Evidence for the pathway: by sequence model

Pathway: tRNA-queuosine biosynthesis (trna modification) in Methylobacillus flagellatus (strain ATCC 51484 / DSM 6875 / VKM B-1610 / KT).
